Vmn1r210 (MGI:MGI:2159673)
GO-CAM causal activity model. Organism: Mus musculus.

Annotated activities:
- Vmn1r210 acts causally upstream of or within response to pheromone [sequence similarity: PMID 11802169]
- Vmn1r210 has pheromone binding [sequence similarity: PMID 11802169]
- Vmn1r210 has pheromone receptor activity [sequence similarity: PMID 11802169]
Other statements:
- Vmn1r210 (located in plasma membrane) [sequence similarity: PMID 11802169]